Lipoprotein biosynthesis (diacylglyceryl transfer) in Shewanella sp. (strain MR-7)

Class: Protein modification

Member: Phosphatidylglycerol--prolipoprotein diacylglyceryl transferase, gene lgt (Shewmr7_2944), UniProt Q0HSH7, EC 2.5.1.145
  L-cysteinyl-[prolipoprotein] + a 1,2-diacyl-sn-glycero-3-phospho-(1'-sn-glycerol) = an S-1,2-diacyl-sn-glyceryl-L-cysteinyl-[prolipoprotein] + sn-glycerol 1-phosphate + H(+) [RHEA:56712]
  Location: Cell inner membrane; Multi-pass membrane protein
  Function: Catalyzes the transfer of the diacylglyceryl group from phosphatidylglycerol to the sulfhydryl group of the N-terminal cysteine of a prolipoprotein, the first step in the formation of mature lipoproteins.
  Evidence for the pathway: by sequence model
